EC 2.6.1.57: aromatic-amino-acid transaminase

Class: Transferases (EC 2.-.-.-) > Transferring nitrogenous groups (EC 2.6.-.-) > Transaminases (EC 2.6.1.-)
Reaction catalysed:
- an aromatic L-alpha-amino acid + 2-oxoglutarate = an aromatic oxo-acid + L-glutamate
Rhea reactions: L-tyrosine + 2-oxoglutarate = 3-(4-hydroxyphenyl)pyruvate + L-glutamate (RHEA:15093); an aromatic L-alpha-amino acid + 2-oxoglutarate = an aromatic oxo-acid + L-glutamate (RHEA:17533); L-phenylalanine + 2-oxoglutarate = 3-phenylpyruvate + L-glutamate (RHEA:25152); L-methionine + 2-oxoglutarate = 4-methylsulfanyl-2-oxobutanoate + L-glutamate (RHEA:25796)
Comments:
- L-methionine can also act as donor, more slowly.
- Oxaloacetate can act as acceptor.
- Controlled proteolysis converts the enzyme to EC 2.6.1.1.
Cofactors recorded on its proteins: pyridoxal 5'-phosphate (46)
Pathways recorded on its proteins:
- Amino-acid biosynthesis; L-phenylalanine biosynthesis; L-phenylalanine from phenylpyruvate (ArAT route) (3)
- Amino-acid biosynthesis; L-tyrosine biosynthesis; L-tyrosine from (4-hydroxyphenyl)pyruvate (3)
- Amino-acid biosynthesis; L-methionine biosynthesis via salvage pathway; L-methionine from S-methyl-5-thio-alpha-D-ribose 1-phosphate (3)
- Amino-acid degradation; L-phenylalanine degradation (1)
- Amino-acid biosynthesis; L-lysine biosynthesis via AAA pathway; L-alpha-aminoadipate from 2-oxoglutarate (1)
- Amino-acid degradation; L-kynurenine degradation; kynurenate from L-kynurenine (1)

Swiss-Prot proteins (46 in 41 organisms):
- Atropa belladonna (Belladonna) (Deadly nightshade): ArAT4 (A0A0D3LQY6)
- Corynebacterium diphtheriae (strain ATCC 700971 / NCTC 13129 / Biotype gravis): pat (P61004)
- Corynebacterium efficiens (strain DSM 44549 / YS-314 / AJ 12310 / JCM 11189 / NBRC 100395): pat (Q8FU28)
- Corynebacterium glutamicum (strain ATCC 13032 / DSM 20300 / JCM 1318 / BCRC 11384 / CCUG 27702 / LMG 3730 / NBRC 12168 / NCIMB 10025 / NRRL B-2784 / 534): pat (Q8NTT4)
- Corynebacterium glutamicum (strain R): pat (A4QAL4)
- Corynebacterium jeikeium (strain K411): pat (Q4JSJ5)
- Cutibacterium acnes (strain DSM 16379 / KPA171202) (Propionibacterium acnes): pat (Q6ABU3)
- Dictyostelium discoideum (Social amoeba): DDB_G0272014 (Q86AG8), DDB_G0287711 (Q54K00)
- Escherichia coli (strain K12): tyrB (P04693)
- Klebsiella pneumoniae: tyrB (O85746)
- Leifsonia xyli subsp. xyli (strain CTCB07): pat (Q6ABX6)
- Mycobacterium avium (strain 104): pat (A0Q9F3)
- Mycobacterium bovis (strain ATCC BAA-935 / AF2122/97): pat (Q7TVQ0)
- Mycobacterium bovis (strain BCG / Pasteur 1173P2): pat (A1KQA5)
- Mycobacterium bovis (strain BCG / Tokyo 172 / ATCC 35737 / TMC 1019): pat (C1AIM6)
- Mycobacterium marinum (strain ATCC BAA-535 / M): pat (B2HLJ8)
- Mycobacterium sp. (strain JLS): pat (A3Q7J9)
- Mycobacterium sp. (strain KMS): pat (A1UN51)
- Mycobacterium sp. (strain MCS): pat (Q1B1Z8)
- Mycobacterium tuberculosis (strain ATCC 25177 / H37Ra): pat (A5U9A1)
- Mycobacterium tuberculosis (strain ATCC 25618 / H37Rv): pat (P9WML5)
- Mycobacterium tuberculosis (strain CDC 1551 / Oshkosh): pat (P9WML4)
- Mycobacterium ulcerans (strain Agy99): pat (A0PVN0)
- Mycobacteroides abscessus (strain ATCC 19977 / DSM 44196 / CCUG 20993 / CIP 104536 / JCM 13569 / NCTC 13031 / TMC 1543 / L948) (Mycobacterium abscessus): pat (B1MFC0)
- Mycolicibacterium paratuberculosis (strain ATCC BAA-968 / K-10) (Mycobacterium paratuberculosis): pat (P61005)
- Mycolicibacterium smegmatis (strain ATCC 700084 / mc(2)155) (Mycobacterium smegmatis): pat (A0R5X8)
- Mycolicibacterium vanbaalenii (strain DSM 7251 / JCM 13017 / BCRC 16820 / KCTC 9966 / NRRL B-24157 / PYR-1) (Mycobacterium vanbaalenii): pat (A1TGS6)
- Nocardia farcinica (strain IFM 10152): pat (Q5Z3C0)
- Paracoccus denitrificans: tyrB (P95468)
- Pseudomonas aeruginosa (strain ATCC 15692 / DSM 22644 / CIP 104116 / JCM 14847 / LMG 12228 / 1C / PRS 101 / PAO1): phhC (P43336)
- Rhodococcus erythropolis (strain PR4 / NBRC 100887): pat (C0ZM44)
- Rhodococcus jostii (strain RHA1): pat (Q0S962)
- Rhodococcus opacus (strain B4): pat (C1B997)
- Saccharomyces cerevisiae (strain ATCC 204508 / S288c) (Baker's yeast): ARO8 (P53090), ARO9 (P38840)
- Salmonella typhimurium (strain LT2 / SGSC1412 / ATCC 700720): tyrB (P74861)
- Schizosaccharomyces pombe (strain 972 / ATCC 24843) (Fission yeast): SPAC56E4.03 (O14192), SPBC1773.13 (O94570), SPCC569.07 (Q9Y7S6)
- Streptomyces avermitilis (strain ATCC 31267 / DSM 46492 / JCM 5070 / NBRC 14893 / NCIMB 12804 / NRRL 8165 / MA-4680): pat (Q82FJ1)
- Streptomyces coelicolor (strain ATCC BAA-471 / A3(2) / M145): pat (Q9ZBY8)
- Streptomyces griseus subsp. griseus (strain JCM 4626 / CBS 651.72 / NBRC 13350 / KCC S-0626 / ISP 5235): pat (B1VP97)
- Thermobifida fusca (strain YX): pat (Q47KH1)
- Thermococcus litoralis (strain ATCC 51850 / DSM 5473 / JCM 8560 / NS-C): OCC_04335 (H3ZPL1), OCC_04737 (H3ZPU1)
